Protein-alpha-L-Glutamates (cpd36907) in ModelSEED biochemistry

formula C5H7NO3R2, charge 0; SMILES *[NH2+][C@@H](CCC(=O)[O-])C(*)=O

Synonyms: Glu(-); L-glutamate residue; a [beta-tubulin]-L-glutamate; a [protein]-alpha-L-glutamate; a [tubulin]-L-glutamate; a peptidyl-L-glutamate; a peptidyl-glutamate; an [alpha-tubulin]-alpha-L-glutamate

MetaCyc Alpha-tubulin-L-Glutamate, Beta-tubulin-L-Glutamate, Protein-alpha-L-Glutamates; ChEBI 29973

Formed in:
- H2O + protein-L-glutamate-O4-methyl-ester <=> H+ + Methanol + Protein-alpha-L-Glutamates (rxn40889, EC 3.1.1.61)
- H2O + Protein-L-glutamine <=> NH3 + Protein-alpha-L-Glutamates (rxn44121, EC 3.5.1.44)
- H2O + H+ + Vitamin K1 oxide + CPD-11500 <=> O2 + CO2 + Phytonadiol + Protein-alpha-L-Glutamates (rxn48044, EC 4.1.1.90)
Consumed in:
- S-Adenosyl-L-methionine + Protein-alpha-L-Glutamates <=> S-Adenosyl-homocysteine + protein-L-glutamate-O4-methyl-ester (rxn45324, EC 2.1.1.80)
- ATP + L-Glutamate + Protein-alpha-L-Glutamates <=> ADP + Phosphate + H+ + gamma-L-glutamyl-L-glutamate residue (rxn57103)
- ATP + L-Glutamate + Protein-alpha-L-Glutamates <=> ADP + Phosphate + H+ + a [beta-tubulin]-(gamma-(poly-alpha-L-glutamyl)-L-glutamyl)-L-glutamate (rxn58402)
- ATP + L-Glutamate + Protein-alpha-L-Glutamates <=> ADP + Phosphate + H+ + a  [tubulin]-(gamma-(poly-alpha-L-glutamyl)-L-glutamyl)-L-glutamate (rxn58526)